Pathway: L-methionine biosynthesis via de novo pathway
Organism: Vibrio harveyi (Beneckea harveyi)

Class: Amino-acid biosynthesis

Sub-pathway: L-methionine from L-homocysteine (MetE route)
Step 1 of 1: 5-methyltetrahydropteroyltriglutamate--homocysteine methyltransferase, gene metE, UniProt Q8KRG6, EC 2.1.1.14
  5-methyltetrahydropteroyltri-L-glutamate + L-homocysteine = tetrahydropteroyltri-L-glutamate + L-methionine [RHEA:21196]
  Cofactors: Zn(2+)
  Evidence for the pathway: by sequence model
